An enzyme

Reaction
* 2 glutathione + O2 = glutathione disulfide + H2O2

Reactions in KEGG
* Oxygen + 2 Glutathione <=> Glutathione disulfide + Hydrogen peroxide (R00120)

Substrates
* glutathione; O2

Products
* glutathione disulfide; H2O2

Pathways
* Glutathione metabolism (map00480)
* Metabolic pathways (map01100)

This enzyme is glutathione oxidase.
EC 1.8.3.3
Class: Oxidoreductases > Acting on a sulfur group of donors > With oxygen as acceptor
Systematic name: glutathione:oxygen oxidoreductase

Comment
* A flavoprotein (FAD). Also acts, more slowly, on L-cysteine and several other thiols.

History
* EC 1.8.3.3 created 1989

References
* Kusakabe H et al. Purification and properties of a new enzyme, glutathione oxidase from Penicillium sp.K-6-5. Agric Biol Chem 46:2057-2067 (1982)
